A drug

Properties
- Formula: C30H24N4O6(C2H4O)n

Efficacy
- Antipsoriatic, Tropomyosin receptor kinase inhibitor

Targets
- NTRK1 (TRKA)

Pathways of the targets
- MAPK signaling pathway (hsa04010)
- Neurotrophin signaling pathway (hsa04722)
- Inflammatory mediator regulation of TRP channels (hsa04750)

Name of this drug: Pegcantratinib (USAN/INN)
KEGG drug D11484

Classification
- Target-based classification of drugs > Protein kinases > Receptor tyrosine kinases (RTK) > TRK family > NTRK1 (TRKA)

Comment
- Topical treatment of pruritus associated with psoriasis vulgaris

Cross-references
- CAS: 1233363-33-1
- PubChem: 384585460
